isobutyronitrile
Mus musculus, Comparative Toxicogenomics Database, MeSH C022246

Interactions in context:
- CYP2E1 protein results in increased susceptibility to isobutyronitrile (PMID 22051853)
